THEM5 (Acyl-coenzyme A thioesterase THEM5, Q8N1Q8), Homo sapiens

Lipid metabolism enzyme curated in SwissLipids (SLP:000000659). Curated reactions: 7.

- (9Z,12Z)-octadecadienoyl-CoA + H2O => CoA + H+ + (9Z,12Z)-octadecadienoate [RHEA:40144]
- tetradecanoyl-CoA + H2O => CoA + H+ + tetradecanoate [RHEA:40120]
- hexadecanoyl-CoA + H2O => CoA + hexadecanoate + H+ [RHEA:16646]
- (9Z)-octadecenoyl-CoA + H2O => H+ + (9Z)-octadecenoate + CoA [RHEA:40140]
- H2O + (9Z)-hexadecenoyl-CoA => CoA + (9Z)-hexadecenoate + H+ [RHEA:40132]
- (5Z,8Z,11Z,14Z)-eicosatetraenoyl-CoA + H2O => CoA + (5Z,8Z,11Z,14Z)-eicosatetraenoate + H+ [RHEA:40152]
- H2O + octadecanoyl-CoA => CoA + octadecanoate + H+ [RHEA:30140]